EC 3.4.24.76: flavastacin

Reaction catalysed:
- Hydrolyzes polypeptides on the amino-side of Asp in -Xaa-|-Asp-. Acts very slowly on -Xaa-|-Glu
Comments:
- The specificity is similar to that of EC 3.4.24.33, but the two are reported to be structurally dissimilar.
- Belongs to peptidase family M12.
Class: Hydrolases (EC 3.-.-.-) > Acting on peptide bonds (peptidases) (EC 3.4.-.-) > Metalloendopeptidases (EC 3.4.24.-)
Cofactors recorded on its proteins: Zn(2+) (1)

Swiss-Prot proteins (1 in 1 organisms):
- Elizabethkingia meningoseptica (Chryseobacterium meningosepticum): Q47899
